# Hrh1 (histamine receptor H1)

Organism: Mus musculus
Source: PhosphoSitePlus regulatory sites

Modified sites with a known effect (1):
- S399 phosphorylation: WKRLRSHsRQYVSGL | domain 7tm_1 | function: receptor desensitization, induced; activity, inhibited | note: greater Mn2+ influx, reduced production of intracellular DAG | PMID 24709960

Protein type: GPCR, family 1; Membrane protein, integral; Membrane protein, multi-pass; Receptor, GPCR
UniProt: P70174
